Oxidized adrenodoxin (cpd11724) in ModelSEED biochemistry

Synonyms: Oxidized adrenal ferredoxin; oxidized [adrenodoxin]

KEGG C00667; BiGG adfdOX

Formed in:
- O2 + Cholesterol + Reduced adrenodoxin <=> H2O + Pregnenolone + Isohexanal + Oxidized adrenodoxin (rxn06228, EC 1.14.15.6)
- O2 + Androstenedione + Reduced adrenodoxin <=> H2O + 4-Androsten-11beta-ol-3,17-dione + Oxidized adrenodoxin (rxn06229, EC 1.14.15.4)
- O2 + Steroid + Reduced adrenodoxin <=> H2O + Oxidized adrenodoxin + 11beta-Hydroxysteroid (rxn06230, EC 1.14.15.4)
- O2 + Corticosterone + Reduced adrenodoxin <=> H2O + 18-Hydroxycorticosterone + Oxidized adrenodoxin (rxn06351, EC 1.14.15.4, 1.14.15.5)
- 2 NADP + Reduced adrenodoxin <=> 2 NADPH + Oxidized adrenodoxin (rxn10810)
- 2 NAD + Reduced adrenodoxin <=> 2 NADH + Oxidized adrenodoxin (rxn10812)
- O2 + H+ + Cholesterol + 2 Reduced adrenodoxin <=> H2O + 20alpha-Hydroxycholesterol + 2 Oxidized adrenodoxin (rxn11557, EC 1.14.15.6)
- O2 + H+ + Cholesterol + 2 Reduced adrenodoxin <=> H2O + 22beta-Hydroxycholesterol + 2 Oxidized adrenodoxin (rxn11562, EC 1.14.15.6)
- 3 O2 + 6 H+ + Cholesterol + 6 Reduced adrenodoxin <=> 4 H2O + Pregnenolone + Isohexanal + 6 Oxidized adrenodoxin (rxn11563, EC 1.14.15.6)
- O2 + 2 H+ + 20alpha,22beta-Dihydroxycholesterol + 2 Reduced adrenodoxin <=> 2 H2O + Pregnenolone + Isohexanal + 2 Oxidized adrenodoxin (rxn11583, EC 1.14.15.6)
- 2 O2 + 4 H+ + 17alpha,20alpha-Dihydroxycholesterol + 4 Reduced adrenodoxin <=> 3 H2O + Isohexanal + 17alpha-Hydroxypregnenolone + 4 Oxidized adrenodoxin (rxn11614, EC 1.14.15.6)
- O2 + 2 H+ + 20alpha-Hydroxycholesterol + 2 Reduced adrenodoxin <=> H2O + 20alpha,22beta-Dihydroxycholesterol + 2 Oxidized adrenodoxin (rxn11627, EC 1.14.15.6)
- O2 + 2 H+ + 22beta-Hydroxycholesterol + 2 Reduced adrenodoxin <=> H2O + 20alpha,22beta-Dihydroxycholesterol + 2 Oxidized adrenodoxin (rxn11628, EC 1.14.15.6)
- O2 + 18-Hydroxycorticosterone + Reduced adrenodoxin <=> 2 H2O + Aldosterone + Oxidized adrenodoxin (rxn11980, EC 1.14.15.4, 1.14.15.5)
- 3 O2 + DOC + 3 Reduced adrenodoxin <=> 4 H2O + Aldosterone + 3 Oxidized adrenodoxin (rxn14247, EC 1.14.15.4)
- NADP + H+ + 2 Reduced adrenodoxin <=> NADPH + 2 Oxidized adrenodoxin (rxn40048, EC 1.18.1.6)
- O2 + 2 H+ + Corticosterone + 2 Reduced adrenodoxin <=> H2O + 18-Hydroxycorticosterone + 2 Oxidized adrenodoxin (rxn48717)
- O2 + 2 H+ + 3alpha,7alpha,12alpha-Trihydroxycoprostane + 2 Reduced adrenodoxin <=> H2O + 5beta-Cholestane-3alpha,7alpha,12alpha,26-tetrol + 2 Oxidized adrenodoxin (rxn48902)
- O2 + 2 H+ + 2 Reduced adrenodoxin + Steroids <=> H2O + 2 Oxidized adrenodoxin + 11-Beta-Hydroxysteroids1 (rxn49000)
- O2 + 2 H+ + Calcidiol + 2 Reduced adrenodoxin <=> H2O + Calcitriol + 2 Oxidized adrenodoxin (rxn49358)
- O2 + 2 H+ + Calcitriol + 2 Reduced adrenodoxin <=> H2O + 2 Oxidized adrenodoxin + calcitetrol (rxn49654)
- O2 + 2 H+ + Calcidiol + 2 Reduced adrenodoxin <=> H2O + 2 Oxidized adrenodoxin + secalciferol (rxn49655)
- O2 + 2 H+ + 2 Reduced adrenodoxin + calcitetrol <=> 2 H2O + 2 Oxidized adrenodoxin + (1S)-1,25-dihydroxy-24-oxocalciol (rxn49656)
- O2 + 2 H+ + 2 Reduced adrenodoxin + (1S)-1,25-dihydroxy-24-oxocalciol <=> H2O + 2 Oxidized adrenodoxin + (1S)-1,23,25-trihydroxy-24-oxocalciol (rxn49657)
- O2 + 2 H+ + 2 Reduced adrenodoxin + (1S)-1,23-dihydroxy-24,25,26,27-tetranorcalciol <=> 2 H2O + 2 Oxidized adrenodoxin + (1S)-1-hydroxy-23-oxo-24,25,26,27-tetranorcalciol (rxn49658)
- O2 + H+ + 2 Reduced adrenodoxin + (1S)-1-hydroxy-23-oxo-24,25,26,27-tetranorcalciol <=> H2O + 2 Oxidized adrenodoxin + Calcitroic acid (rxn49659)
- O2 + H+ + 3alpha,7alpha,12alpha-Trihydroxy-5beta-cholestan-26-al + 2 Reduced adrenodoxin <=> H2O + 3alpha,7alpha,12alpha-Trihydroxy-5beta-cholestanate + 2 Oxidized adrenodoxin (rxn50291)
- 3 O2 + 5 H+ + 3alpha,7alpha,12alpha-Trihydroxycoprostane + 6 Reduced adrenodoxin <=> 4 H2O + 3alpha,7alpha,12alpha-Trihydroxy-5beta-cholestanate + 6 Oxidized adrenodoxin (rxn50292)
- O2 + 2 H+ + 5beta-Cholestane-3alpha,7alpha,12alpha,26-tetrol + 2 Reduced adrenodoxin <=> 2 H2O + 3alpha,7alpha,12alpha-Trihydroxy-5beta-cholestan-26-al + 2 Oxidized adrenodoxin (rxn51129)
- O2 + H+ + 2 Reduced adrenodoxin + (25R)-26-oxocholesterol <=> H2O + 2 Oxidized adrenodoxin + (25R)-26-carboxycholesterol (rxn52047)
- O2 + 2 H+ + 26-Hydroxycholesterol + 2 Reduced adrenodoxin <=> 2 H2O + 2 Oxidized adrenodoxin + (25R)-26-oxocholesterol (rxn52212)
- O2 + 2 H+ + Cortodoxone + 2 Reduced adrenodoxin <=> H2O + Cortisol + 2 Oxidized adrenodoxin (rxn52213)
- O2 + 2 H+ + DOC + 2 Reduced adrenodoxin <=> H2O + Corticosterone + 2 Oxidized adrenodoxin (rxn52214)
- O2 + 2 H+ + Cholesterol + 2 Reduced adrenodoxin <=> H2O + 26-Hydroxycholesterol + 2 Oxidized adrenodoxin (rxn52275)
- O2 + 2 H+ + 2 Reduced adrenodoxin + 4beta-hydroxycholesterol <=> H2O + 2 Oxidized adrenodoxin + (25R)-4beta,26-dihydroxycholesterol (rxn52282)
- O2 + 2 H+ + 2 Reduced adrenodoxin + (25R)-4beta,26-dihydroxycholesterol <=> 2 H2O + 2 Oxidized adrenodoxin + (25R)-3beta,4beta-dihydroxycholest-5-en-26-al (rxn52283)
- O2 + H+ + 2 Reduced adrenodoxin + (25R)-3beta,4beta-dihydroxycholest-5-en-26-al <=> H2O + 2 Oxidized adrenodoxin + (25R)-3beta,4beta-dihydroxycholest-5-en-26-oate (rxn52284)
- O2 + 2 H+ + Vitamin D3 + 2 Reduced adrenodoxin <=> H2O + Calcidiol + 2 Oxidized adrenodoxin (rxn52315)
- O2 + 2 H+ + 2 Reduced adrenodoxin + 1 alpha-hydroxyvitamin D3 <=> H2O + Calcitriol + 2 Oxidized adrenodoxin (rxn52316)
- O2 + 2 H+ + Calcidiol + 2 Reduced adrenodoxin <=> H2O + 2 Oxidized adrenodoxin + (23S)-23,25-dihydroxycalciol (rxn52322)
- O2 + 2 H+ + 2 Reduced adrenodoxin + 3beta-hydroxycholest-5-en-7-one <=> H2O + 2 Oxidized adrenodoxin + (25R)-3beta,26-dihydroxycholest-5-en-7-one (rxn52450)
- O2 + 2 H+ + 2 Reduced adrenodoxin + (25R)-3beta,26-dihydroxycholest-5-en-7-one <=> 2 H2O + 2 Oxidized adrenodoxin + (25R)-3beta-hydroxycholest-5-en-7-one-26-al (rxn52457)
- O2 + H+ + 2 Reduced adrenodoxin + (25R)-3beta-hydroxycholest-5-en-7-one-26-al <=> H2O + 2 Oxidized adrenodoxin + (25R)-3beta-hydroxycholest-5-en-7-one-26-oate (rxn52458)
- O2 + 2 H+ + 2 Reduced adrenodoxin + 25-hydroxyvitamin D2 <=> H2O + 2 Oxidized adrenodoxin + 1alpha,25-dihydroxyvitamin D2 (rxn52738)
- O2 + 2 H+ + 2 Reduced adrenodoxin + secalciferol <=> H2O + 2 Oxidized adrenodoxin + calcitetrol (rxn52742)
- O2 + 2 H+ + 2 Reduced adrenodoxin + 25-hydroxy-24-oxocalciol <=> H2O + 2 Oxidized adrenodoxin + (1S)-1,25-dihydroxy-24-oxocalciol (rxn52743)
- O2 + 2 H+ + Calcitriol + 2 Reduced adrenodoxin <=> H2O + 2 Oxidized adrenodoxin + 1alpha,23S,25-trihydroxycholecalciferol (rxn52762)
- O2 + 2 H+ + 2 Reduced adrenodoxin + secalciferol <=> 2 H2O + 2 Oxidized adrenodoxin + 25-hydroxy-24-oxocalciol (rxn52763)
- O2 + 2 H+ + 2 Reduced adrenodoxin + 20S-hydroxycholecalciferol <=> H2O + 2 Oxidized adrenodoxin + 20S,24R-dihydroxycholecalciferol (rxn52764)
- O2 + 2 H+ + 2 Reduced adrenodoxin + 20S-hydroxycholecalciferol <=> H2O + 2 Oxidized adrenodoxin + 20S,24S-dihydroxycholecalciferol (rxn52765)
- O2 + 2 H+ + 2 Reduced adrenodoxin + 20S-hydroxycholecalciferol <=> H2O + 2 Oxidized adrenodoxin + 20S,25-dihydroxycholecalciferol (rxn52766)
- O2 + 2 H+ + 2 Reduced adrenodoxin + 25-hydroxy-24-oxocalciol <=> H2O + 2 Oxidized adrenodoxin + 23S,25-dihydroxy-24-oxocholecalciferol (rxn52780)
- O2 + 2 H+ + 2 Reduced adrenodoxin + 20S,23-dihydroxycholecalciferol <=> H2O + 2 Oxidized adrenodoxin + 20S,23,24-trihydroxycholecalciferol (rxn52802)
- O2 + 2 H+ + 2 Reduced adrenodoxin + 20S,23-dihydroxycholecalciferol <=> H2O + 2 Oxidized adrenodoxin + 20S,23,25-trihydroxycholecalciferol (rxn52803)
- O2 + 2 H+ + Retinol + 2 Reduced adrenodoxin <=> 2 H2O + 2 Oxidized adrenodoxin + all-trans-3,4-didehydroretinol (rxn52930)
- O2 + 2 H+ + Retinol + 2 Reduced adrenodoxin <=> H2O + 2 Oxidized adrenodoxin + all-trans-4-hydroxyretinol (rxn52932)
- O2 + 2 H+ + 18-Hydroxycorticosterone + 2 Reduced adrenodoxin <=> 2 H2O + Aldosterone + 2 Oxidized adrenodoxin (rxn53015)
- O2 + 2 H+ + 2 Reduced adrenodoxin + cholestanol <=> H2O + 2 Oxidized adrenodoxin + (25R)-26-hydroxycholestanol (rxn53573)
- O2 + 2 H+ + Retinol + 2 Reduced adrenodoxin <=> H2O + 2 Oxidized adrenodoxin + all-trans-3-hydroxyretinol (rxn55882)
Consumed in:
- 2 H2O + 2 CO + Oxidized adrenodoxin <=> 2 CO2 + 2 H+ + Reduced adrenodoxin (rxn10800)